TICAM2: innate immunity interactions
Curated in InnateDB. Organism: Homo sapiens.

TICAM2 (TRAM) physically associates with IL18R1 (physical association). pull down, PMID 22685567
TICAM2 (TRAM) physically associates with IL18RAP (physical association). pull down, PMID 22685567
TICAM2 (TRAM) physically associates with MYD88 (physical association). coimmunoprecipitation, epithelial cell, embryonic kidney cell line, PMID 22685567
TICAM2 (TRAM) physically associates with MYD88 (physical association). pull down, PMID 22685567